L-lysine biosynthesis III

Source: MetaCyc pathway diagram

Processes:
1. ATP + asp => ADP + L-aspartyl-4-phosphate
   catalysed by: LysC; AT3G02020; ThrA (needs or is activated by L-homoserine) (inhibited by lys, thr); aspartate kinase (needs or is activated by Mg2+) (inhibited by thr); MetL; LysC (inhibited by lys, leu, S-(2-aminoethyl)-L-cysteine); aspartate kinase II (aspartate kinase II α subunit, aspartate kinase II β subunit) (needs or is activated by K+, ammonium) (inhibited by lys); aspartokinase (aspartokinase α subunit, aspartokinase β subunit); YclM (needs or is activated by thr) (inhibited by lys)
2. H+ + L-aspartyl-4-phosphate + NADPH <=> NADP+ + L-aspartate-semialdehyde + phosphate
   catalysed by: Asd; aspartate semialdehyde dehydrogenase; Asd (inhibited by K+, Na+, borate, L-cystine, 5,5'-dithio-bis-2-nitrobenzoate, tris, glutathione, L-2-amino-4-oxo-5-chloropentanoate, iodoacetate, N-ethylmaleimide, p-hydroxymercuribenzoate, ammonium); Asd (inhibited by formaldehyde)
3. pyruvate + L-aspartate-semialdehyde => H+ + H2O + (2S,4S)-4-hydroxy-2,3,4,5-tetrahydrodipicolinate
   catalysed by: DapA; DapA (inhibited by S-(2-aminoethyl)-L-cysteine, dipicolinate, succinate semialdehyde, 2-oxopimelate, lys, 3-bromopyruvate, hydroxypyruvate); 4-hydroxy-tetrahydrodipicolinate synthase [plastid] (inhibited by lys [plastid])
4. H+ + NAD(P)H + (2S,4S)-4-hydroxy-2,3,4,5-tetrahydrodipicolinate => NAD(P)+ + H2O + (S)-2,3,4,5-tetrahydrodipicolinate
   catalysed by: DapB (needs or is activated by FMN) (inhibited by o-phenanthroline, Cu2+, Fe3+, Cd2+, dipicolinate); DapB; 4-hydroxy-tetrahydrodipicolinate reductase (inhibited by dipicolinate, NADP+)
5. H2O + H+ + (S)-2,3,4,5-tetrahydrodipicolinate => L-α-amino-ε-keto-pimelate
6. ammonium + L-α-amino-ε-keto-pimelate + H+ + NADPH <=> meso-diaminopimelate + NADP+ + H2O
   catalysed by: meso-diaminopimelate dehydrogenase (needs or is activated by NADP+) (inhibited by L,L-diaminopimelate, D,D-diaminopimelate); Ddh
7. meso-diaminopimelate + H+ => CO2 + lys
   catalysed by: LysA (needs or is activated by PLP) (inhibited by lys); LysA (needs or is activated by 2,3-dimercaptopropan-1-ol, PLP) (inhibited by alpha-aminopimelate, lys, 1,2-diaminopropanoate, glu, L-cystine, penicillamine); diaminopimelate decarboxylase

Identifier: PWY-2942
